hsa-miR-32-3p
Homo sapiens, miRTarBase

Content: experimentally tested microRNA to target interactions; genes are those of the organism named

Weak evidence from HITS-CLIP, PMID 19536157 (8):
- CAPZA2 (capping actin protein of muscle Z-line subunit alpha 2)
- CCDC71L (coiled-coil domain containing 71 like)
- CHORDC1 (cysteine and histidine rich domain containing 1)
- EID1 (EP300 interacting inhibitor of differentiation 1)
- KIAA1958 (KIAA1958)
- LAPTM4B (lysosomal protein transmembrane 4 beta)
- RANGAP1 (Ran GTPase activating protein 1)
- WTIP (WT1 interacting protein)

Weak evidence from HITS-CLIP, PMID 23313552 (4):
FZD6, SNX4, TM4SF1, USP9Y

Weak evidence from HITS-CLIP, PMID 23824327 (12):
ARL6IP6, BTBD3, CEMIP2, DYNC1LI1, FAT3, GPSM2, PPIL2, SPAST, TCF7L2, USP37, WDR37, ZNF573

Weak evidence from HITS-CLIP, PMID 27418678 (1):
ZNF587

Weak evidence from HITS-CLIP, PMID 28735896 (1):
- FANCF (FA complementation group F)

Weak evidence from PAR-CLIP, PMID 20371350 (20):
- PLPBP (pyridoxal phosphate binding protein)
- LYN (LYN proto-oncogene, Src family tyrosine kinase)
- PAXBP1 (PAX3 and PAX7 binding protein 1)
- PPIF (peptidylprolyl isomerase F)
- MRPL36 (mitochondrial ribosomal protein L36)
- YWHAE (tyrosine 3-monooxygenase/tryptophan 5-monooxygenase activation protein epsilon)
- KIF3A (kinesin family member 3A)
- WNK1 (WNK lysine deficient protein kinase 1)
- N4BP1 (NEDD4 binding protein 1)
- BAAT (bile acid-CoA:amino acid N-acyltransferase)
- PRECSIT (p53 regulated carcinoma associated Stat3 activating long intergenic non-protein coding transcript)
- KIF5B (kinesin family member 5B)
- BBS10 (Bardet-Biedl syndrome 10)
- ZNF567 (zinc finger protein 567)
- FOXC1 (forkhead box C1)
- SRSF10 (serine and arginine rich splicing factor 10)
- GPBP1L1 (GC-rich promoter binding protein 1 like 1)
- MYADM (myeloid associated differentiation marker)
- CYB5R4 (cytochrome b5 reductase 4)
- PPWD1 (peptidylprolyl isomerase domain and WD repeat containing 1)

Weak evidence from PAR-CLIP, PMID 21572407 (27):
HDDC2, RSL24D1, PPP6R3, NAXD, PTP4A1, MED10, CREBL2, NCOA7, ZNF410, TVP23C, CIDEC, CC2D2A, ATP5MK, IL7R, PHC3, EFCAB14, HOXD11, VPS33A, E2F3, CEP43, RDH11, PEG10, YWHAH, HBP1, RORA,
TMEM192, SIGLEC9

Weak evidence from PAR-CLIP, PMID 22012620 (13):
GPC6 CELF1 VLDLR CDC50A TMEM67 ZNF292 FBLN2 SMTN RFX7 MRTFB TRPC5 SNX24 RNF125

Weak evidence from PAR-CLIP, PMID 22100165 (7):
INIP TSR1 NCALD PCDHB16 NAMPT FAM169A PPP1R15B

Weak evidence from PAR-CLIP, PMID 22291592 (2):
HNRNPA3, HNRNPR

Weak evidence from PAR-CLIP, PMID 23446348 (12):
HOXA10, MON1B, MAP3K12, HMGN1, SBNO1, PHKA1, MED12L, SAMTOR, SETBP1, PPARGC1A, NHS, TMF1

Weak evidence from PAR-CLIP, PMID 23592263 (11):
ATAD5, C5orf24, KIAA1614, RBPJ, SF3A1, SGMS1, SUMO2, TWF1, UBE2S, UHMK1, ZDHHC20

Weak evidence from PAR-CLIP, PMID 24398324 (2):
COL23A1, VPS4A

Weak evidence from PAR-CLIP, PMID 26701625 (2):
- DAZAP2 (DAZ associated protein 2)
- HSPA8 (heat shock protein family A (Hsp70) member 8)

Weak evidence from PAR-CLIP, PMID 27292025 (2):
SPON2, ZRANB2
